PBX2P1 (Homo sapiens): relations recorded in Comparative Toxicogenomics Database

PBX2P1 is affected by Lactic Acid [PMID 30851411].